# cytochrome c oxidase subunit (cbb3-type) cytochrome c oxidase polypeptide I homolog (heme b/copper cytochrome c oxidase subunit) (PA4133); also called ccoN; fixN; cytN

Organism: Pseudomonas aeruginosa PAO1
Location: Cytoplasmic Membrane
General function: generation of precursor metabolites and energy, oxidation-reduction process, nitrogen fixation, aerobic respiration
Specific function: heme binding, iron ion binding, electron carrier activity, cytochrome-c oxidase activity

## Reactions
4 a reduced c-type cytochrome [out] + oxygen [in] + 8 H +[in] => 4 an oxidized c-type cytochrome [out] + 4 H +[out] + 2 H 2O [in]
oxygen [in] + 4 H +[in] + 4 e -[membrane] => 2 H 2O [in]
4 a reduced c-type cytochrome[out] + oxygen[in] + 8 H+[in] => 4 an oxidized c-type cytochrome[out] + 4 H+[out] + 2 H2O[in]
oxygen[in] + 4 H+[in] + 4 e-[membrane] => 2 H2O[in]

## Gene Ontology
Component: integral component of membrane; plasma membrane respiratory chain complex IV
Function: heme binding; iron ion binding; electron carrier activity; cytochrome-c oxidase activity
Process: generation of precursor metabolites and energy; oxidation-reduction process; nitrogen fixation; aerobic respiration